TMPRSS11A
Organism: Homo sapiens
Identifier: Q6ZMR5
Protein name: Transmembrane protease serine 11A

Regulation collected from pathway and interaction resources:
1. Binding partners, no direction known: ZBTB17 [HPRD, Lit-BM-17; PMID 15095404]

Intercellular roles and location: cell surface enzyme, cell surface peptidase, ecm, extracellular, intracellular, transmembrane, transmembrane predicted